Lipopolysaccharides (part 7 of 14)
Rattus norvegicus, Comparative Toxicogenomics Database, MeSH D008070

- qingdu inhibits the reaction [[Thioacetamide co-treated with Galactosamine co-treated with Lipopolysaccharides] results in decreased expression of MAZ mRNA] (PMID 36414212)
- qingdu inhibits the reaction [[Thioacetamide co-treated with Galactosamine co-treated with Lipopolysaccharides] results in decreased expression of MAZ protein] (PMID 36414212)
- [Thioacetamide co-treated with Galactosamine co-treated with Lipopolysaccharides] results in decreased expression of MAZ mRNA (PMID 36414212)
- [Thioacetamide co-treated with Galactosamine co-treated with Lipopolysaccharides] results in decreased expression of MAZ protein (PMID 36414212)
- MECP2 affects the reaction [Lipopolysaccharides promotes the reaction [Ethanol results in increased secretion of Corticosterone]] (PMID 25409090)
- MECP2 affects the reaction [Lipopolysaccharides promotes the reaction [Ethanol results in increased secretion of POMC protein alternative form]] (PMID 25409090)
- 4-phenylbutyric acid inhibits the reaction [[Lipopolysaccharides co-treated with Galactosamine] results in decreased expression of MET mRNA] (PMID 28844859)
- [Lipopolysaccharides co-treated with Galactosamine] results in decreased expression of MET mRNA (PMID 28844859)
- Hemin inhibits the reaction [Lipopolysaccharides results in decreased expression of MFN1 mRNA] (PMID 27830717)
- Hemin inhibits the reaction [Lipopolysaccharides results in decreased expression of MFN1 protein] (PMID 27830717)
- Hemin inhibits the reaction [zinc protoporphyrin promotes the reaction [Lipopolysaccharides results in decreased expression of MFN1 mRNA]] (PMID 27830717)
- Hemin inhibits the reaction [zinc protoporphyrin promotes the reaction [Lipopolysaccharides results in decreased expression of MFN1 protein]] (PMID 27830717)
- zinc protoporphyrin inhibits the reaction [Hemin inhibits the reaction [Lipopolysaccharides results in decreased expression of MFN1 mRNA]] (PMID 27830717)
- zinc protoporphyrin inhibits the reaction [Hemin inhibits the reaction [Lipopolysaccharides results in decreased expression of MFN1 protein]] (PMID 27830717)
- zinc protoporphyrin promotes the reaction [Lipopolysaccharides results in decreased expression of MFN1 mRNA] (PMID 27830717)
- zinc protoporphyrin promotes the reaction [Lipopolysaccharides results in decreased expression of MFN1 protein] (PMID 27830717)
- Dithiothreitol inhibits the reaction [[Galactosamine co-treated with Lipopolysaccharides] results in increased activity of MGST1 protein] (PMID 18634816)
- [Galactosamine co-treated with Lipopolysaccharides] results in increased activity of MGST1 protein (PMID 18634816)
- MIR141 inhibits the reaction [Lipopolysaccharides results in increased expression of TNF mRNA] (PMID 34289745)
- MIR141 inhibits the reaction [Lipopolysaccharides results in increased expression of TNF protein] (PMID 34289745)
- MIR16-2 inhibits the reaction [Lipopolysaccharides results in increased expression of TNF protein] (PMID 31777165)
- MIR16-2 inhibits the reaction [Lipopolysaccharides results in increased phosphorylation of NFKBIA protein] (PMID 31777165)
- ferulic acid inhibits the reaction [Lipopolysaccharides results in decreased expression of MIR17 mRNA] (PMID 35110471)
- MIR17 mRNA affects the reaction [ferulic acid inhibits the reaction [Lipopolysaccharides results in increased expression of PTEN protein]] (PMID 35110471)
- [Lipopolysaccharides co-treated with Adenosine Triphosphate] results in decreased expression of MIR219A1 mRNA (PMID 35962723)
- MIR219A1 mRNA inhibits the reaction [[Lipopolysaccharides co-treated with Adenosine Triphosphate] results in increased expression of NLRP3 protein] (PMID 35962723)
- MIR219A1 mRNA inhibits the reaction [[Lipopolysaccharides co-treated with Adenosine Triphosphate] results in increased expression of PYCARD protein] (PMID 35962723)
- MIR34A mRNA promotes the reaction [Sevoflurane inhibits the reaction [Lipopolysaccharides results in increased expression of MMP9 mRNA]] (PMID 32147387)
- MIR34A mRNA promotes the reaction [Sevoflurane inhibits the reaction [Lipopolysaccharides results in increased expression of MMP9 protein]] (PMID 32147387)
- MIR34A mRNA promotes the reaction [Sevoflurane inhibits the reaction [Lipopolysaccharides results in increased expression of MPO protein]] (PMID 32147387)
- MIR34A mRNA promotes the reaction [Sevoflurane inhibits the reaction [Lipopolysaccharides results in increased expression of NOS2 mRNA]] (PMID 32147387)
- MIR34A mRNA promotes the reaction [Sevoflurane inhibits the reaction [Lipopolysaccharides results in increased expression of NOS2 protein]] (PMID 32147387)
- MIR34A mRNA promotes the reaction [Sevoflurane inhibits the reaction [Lipopolysaccharides results in increased expression of PTGS2 mRNA]] (PMID 32147387)
- MIR34A mRNA promotes the reaction [Sevoflurane inhibits the reaction [Lipopolysaccharides results in increased expression of PTGS2 protein]] (PMID 32147387)
- MIR34A mRNA promotes the reaction [Sevoflurane inhibits the reaction [Lipopolysaccharides results in increased expression of STAT1 mRNA]] (PMID 32147387)
- MIR34A mRNA promotes the reaction [Sevoflurane inhibits the reaction [Lipopolysaccharides results in increased expression of STAT1 protein]] (PMID 32147387)
- Sevoflurane inhibits the reaction [Lipopolysaccharides results in decreased expression of MIR34A mRNA] (PMID 32147387)
- STAT1 inhibits the reaction [Sevoflurane inhibits the reaction [Lipopolysaccharides results in decreased expression of MIR34A mRNA]] (PMID 32147387)
- Lactulose inhibits the reaction [[Thioacetamide co-treated with Galactosamine co-treated with Lipopolysaccharides] results in increased expression of MIR34C mRNA] (PMID 36414212)
- qingdu inhibits the reaction [[Thioacetamide co-treated with Galactosamine co-treated with Lipopolysaccharides] results in increased expression of MIR34C mRNA] (PMID 36414212)
- [Thioacetamide co-treated with Galactosamine co-treated with Lipopolysaccharides] results in increased expression of MIR34C mRNA (PMID 36414212)
- MIRLET7I mRNA affects the reaction [Lipopolysaccharides results in increased secretion of TNF protein] (PMID 21742974)
- SERPINH1 protein promotes the reaction [[sodium arsenite co-treated with Lipopolysaccharides] results in decreased expression of MMP1 mRNA] (PMID 35963424)
- [sodium arsenite co-treated with Lipopolysaccharides] results in decreased expression of MMP1 mRNA (PMID 35963424)
- 4-methyl-N1-(3-phenylpropyl)benzene-1,2-diamine inhibits the reaction [Lipopolysaccharides results in increased activity of MMP2 protein] (PMID 21247645)
- [Dimethyl Sulfoxide co-treated with Resveratrol] inhibits the reaction [Lipopolysaccharides results in increased expression of MMP2 protein] (PMID 26497626)
- farnesylthiosalicylic acid inhibits the reaction [Lipopolysaccharides results in increased activity of MMP2 protein] (PMID 21247645)
- Indinavir inhibits the reaction [Lipopolysaccharides results in increased expression of MMP2 mRNA] (PMID 14662518)
- Indinavir inhibits the reaction [Lipopolysaccharides results in increased expression of MMP2 protein] (PMID 14662518)
- Indinavir inhibits the reaction [Lipopolysaccharides results in increased secretion of MMP2 protein] (PMID 14662518)
- Lipopolysaccharides results in increased expression of and results in increased activity of MMP2 protein (PMID 30980805)
- Plant Extracts inhibits the reaction [Lipopolysaccharides results in increased expression of MMP2 protein] (PMID 27098997)
- Resveratrol inhibits the reaction [Lipopolysaccharides results in decreased expression of MMP2 protein] (PMID 26497626)
- Rosiglitazone inhibits the reaction [Lipopolysaccharides results in increased activity of MMP2 protein] (PMID 21247645)
- U 0126 inhibits the reaction [Lipopolysaccharides results in increased expression of and results in increased activity of MMP2 protein] (PMID 30980805)
- Zidovudine inhibits the reaction [Lipopolysaccharides results in increased expression of MMP2 mRNA] (PMID 14662518)
- Zidovudine inhibits the reaction [Lipopolysaccharides results in increased expression of MMP2 protein] (PMID 14662518)
- Zidovudine inhibits the reaction [Lipopolysaccharides results in increased secretion of MMP2 protein] (PMID 14662518)
- 2,2'-(hydroxynitrosohydrazono)bis-ethanamine inhibits the reaction [Lipopolysaccharides results in increased expression of and results in increased activity of MMP9 protein] (PMID 16683234)
- 2,2'-(hydroxynitrosohydrazono)bis-ethanamine inhibits the reaction [Lipopolysaccharides results in increased expression of MMP9 mRNA] (PMID 16683234)
- [Dimethyl Sulfoxide co-treated with Resveratrol] inhibits the reaction [Lipopolysaccharides results in increased expression of MMP9 protein] (PMID 26497626)
- Indinavir inhibits the reaction [Lipopolysaccharides results in increased expression of MMP9 mRNA] (PMID 14662518)
- Indinavir inhibits the reaction [Lipopolysaccharides results in increased expression of MMP9 protein] (PMID 14662518)
- Indinavir inhibits the reaction [Lipopolysaccharides results in increased secretion of MMP9 protein] (PMID 14662518)
- [Lipopolysaccharides co-treated with Tetradecanoylphorbol Acetate] results in increased activity of MMP9 protein (PMID 14700523, 16647178)
- Lipopolysaccharides promotes the reaction [Ethanol results in increased expression of MMP9 mRNA] (PMID 17887948)
- Lipopolysaccharides results in increased expression of and results in increased activity of MMP9 protein (PMID 16683234, 27098997, 30980805)
- Lipopolysaccharides results in increased expression of and results in increased secretion of MMP9 protein (PMID 39233266)
- Plant Extracts inhibits the reaction [Lipopolysaccharides results in increased expression of and results in increased activity of MMP9 protein] (PMID 27098997)
- Quercetin inhibits the reaction [[Lipopolysaccharides co-treated with Tetradecanoylphorbol Acetate] results in increased activity of MMP9 protein] (PMID 14700523, 16647178)
- SB 203580 inhibits the reaction [Lipopolysaccharides results in increased activity of MMP9 protein] (PMID 16683234)
- SB 203580 inhibits the reaction [Lipopolysaccharides results in increased expression of and results in increased activity of MMP9 protein] (PMID 16683234)
- SB 203580 promotes the reaction [U 0126 inhibits the reaction [Lipopolysaccharides results in increased activity of MMP9 protein]] (PMID 16683234)
- Sevoflurane inhibits the reaction [Lipopolysaccharides results in increased expression of MMP9 mRNA] (PMID 32147387)
- Sevoflurane inhibits the reaction [Lipopolysaccharides results in increased expression of MMP9 protein] (PMID 32147387)
- STAT1 inhibits the reaction [Sevoflurane inhibits the reaction [Lipopolysaccharides results in increased expression of MMP9 mRNA]] (PMID 32147387)
- STAT1 inhibits the reaction [Sevoflurane inhibits the reaction [Lipopolysaccharides results in increased expression of MMP9 protein]] (PMID 32147387)
- U 0126 inhibits the reaction [Lipopolysaccharides results in increased activity of MMP9 protein] (PMID 16683234)
- U 0126 inhibits the reaction [Lipopolysaccharides results in increased expression of and results in increased activity of MMP9 protein] (PMID 16683234, 30980805)
- U 0126 promotes the reaction [SB 203580 inhibits the reaction [Lipopolysaccharides results in increased activity of MMP9 protein]] (PMID 16683234)
- wogonin inhibits the reaction [[Lipopolysaccharides co-treated with Tetradecanoylphorbol Acetate] results in increased activity of MMP9 protein] (PMID 14700523)
- Zidovudine inhibits the reaction [Lipopolysaccharides results in increased expression of MMP9 mRNA] (PMID 14662518)
- Zidovudine inhibits the reaction [Lipopolysaccharides results in increased expression of MMP9 protein] (PMID 14662518)
- Zidovudine inhibits the reaction [Lipopolysaccharides results in increased secretion of MMP9 protein] (PMID 14662518)
- Ascorbic Acid inhibits the reaction [Formaldehyde inhibits the reaction [Lipopolysaccharides results in increased expression of MPO protein]] (PMID 27020608)
- caffeic acid phenethyl ester inhibits the reaction [Lipopolysaccharides results in increased activity of MPO protein] (PMID 21472898)
- Cilomilast inhibits the reaction [Lipopolysaccharides results in increased secretion of MPO protein] (PMID 11907180)
- cordycepin inhibits the reaction [Lipopolysaccharides results in increased activity of MPO protein] (PMID 29702279)
- Dexamethasone inhibits the reaction [Lipopolysaccharides results in increased activity of MPO protein] (PMID 26360969)
- Formaldehyde inhibits the reaction [Lipopolysaccharides results in increased activity of MPO protein] (PMID 25845602)
- Formaldehyde inhibits the reaction [Lipopolysaccharides results in increased expression of MPO protein] (PMID 27020608)
- gossypin inhibits the reaction [Lipopolysaccharides results in increased expression of MPO protein] (PMID 37148149)
- ML 7 inhibits the reaction [Lipopolysaccharides results in increased activity of MPO protein] (PMID 15863634)
- nitroflurbiprofen inhibits the reaction [Lipopolysaccharides results in increased activity of MPO protein] (PMID 16491094)
- NVP ABE171 inhibits the reaction [Lipopolysaccharides results in increased secretion of MPO protein] (PMID 11907180)
- Polysaccharides inhibits the reaction [Lipopolysaccharides results in increased activity of MPO protein] (PMID 21875662)
- Riboflavin inhibits the reaction [Lipopolysaccharides results in increased activity of MPO protein] (PMID 26360969)
- Sevoflurane inhibits the reaction [Lipopolysaccharides results in increased expression of MPO protein] (PMID 32147387)
- STAT1 inhibits the reaction [Sevoflurane inhibits the reaction [Lipopolysaccharides results in increased expression of MPO protein]] (PMID 32147387)
- T0901317 inhibits the reaction [Lipopolysaccharides results in increased activity of MPO protein] (PMID 21939782)
- tin protoporphyrin IX inhibits the reaction [cordycepin inhibits the reaction [Lipopolysaccharides results in increased activity of MPO protein]] (PMID 29702279)
- [Lipopolysaccharides co-treated with Rutin] results in increased expression of MRC1 protein (PMID 28693884)
- dexamethasone 21-phosphate inhibits the reaction [Lipopolysaccharides results in increased expression of MS4A1 protein] (PMID 36996615)
- alpha-Tocopherol inhibits the reaction [Lipopolysaccharides results in increased expression of MUC5AC mRNA] (PMID 24333275)
- Roxithromycin inhibits the reaction [Lipopolysaccharides results in increased expression of MUC5AC mRNA] (PMID 18197913)
- Roxithromycin inhibits the reaction [Lipopolysaccharides results in increased expression of MUC5AC protein] (PMID 18197913)
- Simvastatin inhibits the reaction [Lipopolysaccharides results in increased expression of MUC5AC mRNA] (PMID 19024099)
- Simvastatin inhibits the reaction [Lipopolysaccharides results in increased secretion of MUC5AC protein] (PMID 19024099)
- Ranitidine promotes the reaction [Lipopolysaccharides results in increased expression of MYC mRNA] (PMID 16415329)
- ethyl 6-(N-(2-chloro-4-fluorophenyl)sulfamoyl)cyclohex-1-ene-1-carboxylate inhibits the reaction [Lipopolysaccharides results in increased expression of MYD88 protein] (PMID 34041764)
- kaempferol-3-O-rutinoside inhibits the reaction [Lipopolysaccharides results in increased expression of MYD88 protein] (PMID 34041764)
- [Lipopolysaccharides co-treated with Titanium] results in decreased expression of MYD88 mRNA (PMID 21308757)
- MYD88 protein results in increased susceptibility to Lipopolysaccharides (PMID 20865294)
- ML 7 inhibits the reaction [Lipopolysaccharides results in increased phosphorylation of MYL9 protein] (PMID 15863634)
- MYLK protein affects the susceptibility to Lipopolysaccharides (PMID 16192642)
- NANOG inhibits the reaction [Lipopolysaccharides results in increased expression of TNF mRNA] (PMID 22200792)
- NANOG inhibits the reaction [Lipopolysaccharides results in increased expression of TNF protein] (PMID 22200792)
- Lipopolysaccharides results in increased phosphorylation of and results in increased expression of NCF1 protein (PMID 17448908)
- NCF1 protein affects the reaction [Lipopolysaccharides results in increased abundance of Superoxides] (PMID 17448908)
- Resveratrol inhibits the reaction [Lipopolysaccharides affects the localization of NCF1 protein] (PMID 20554604)
- NCF2 protein affects the reaction [Lipopolysaccharides results in increased abundance of Superoxides] (PMID 17448908)
- NCL protein results in increased uptake of Lipopolysaccharides (PMID 21309751)
- [NCL protein results in increased uptake of Lipopolysaccharides] which results in increased expression of TNF protein (PMID 21309751)
- [Lipopolysaccharides co-treated with Ranitidine] results in increased expression of NEDD4L mRNA (PMID 16415329)
- cordycepin affects the reaction [Lipopolysaccharides affects the localization of NFE2L2 protein] (PMID 29702279)
- [Dimethyl Sulfoxide co-treated with Resveratrol] inhibits the reaction [Lipopolysaccharides results in decreased expression of NFE2L2 protein] (PMID 26497626)
- gossypin inhibits the reaction [Lipopolysaccharides results in decreased expression of NFE2L2 protein] (PMID 37148149)
- NFE2L2 protein affects the reaction [Probucol inhibits the reaction [Lipopolysaccharides results in increased expression of TNF protein]] (PMID 28881715)
- NFE2L2 protein affects the reaction [Probucol promotes the reaction [Lipopolysaccharides results in increased expression of NFE2L2 protein]] (PMID 28881715)
- NFE2L2 protein affects the reaction [Probucol promotes the reaction [Lipopolysaccharides results in increased expression of NQO1 protein]] (PMID 28881715)
- Probucol promotes the reaction [Lipopolysaccharides results in increased expression of NFE2L2 protein] (PMID 28881715)
- Resveratrol inhibits the reaction [Lipopolysaccharides results in increased expression of NFE2L2 protein] (PMID 22610192)
- Acetylcysteine inhibits the reaction [Lipopolysaccharides affects the localization of NFKB1 protein] (PMID 11970852)
- broussochalcone A inhibits the reaction [Lipopolysaccharides results in increased activity of NFKB1 protein] (PMID 11286985)
- Buthionine Sulfoximine inhibits the reaction [Lipopolysaccharides affects the localization of NFKB1 protein] (PMID 11970852, 12433058)
- Buthionine Sulfoximine inhibits the reaction [Lipopolysaccharides results in increased activity of [NFKB1 protein binds to RELA protein]] (PMID 12433058)
- Carmustine inhibits the reaction [Lipopolysaccharides affects the localization of NFKB1 protein] (PMID 11970852, 12433058)
- Carmustine inhibits the reaction [Lipopolysaccharides results in increased activity of [NFKB1 protein binds to RELA protein]] (PMID 12433058)
- Curcumin inhibits the reaction [Ethanol promotes the reaction [Lipopolysaccharides results in increased activity of [RELA protein binds to NFKB1 protein]]] (PMID 17887948)
- Ethanol inhibits the reaction [Lipopolysaccharides results in increased activity of [NFKB1 protein binds to NFKB1 protein]] (PMID 17887948)
- Ethanol promotes the reaction [Lipopolysaccharides results in increased activity of [RELA protein binds to NFKB1 protein]] (PMID 17887948)
- Lipopolysaccharides results in increased activity of [NFKB1 protein binds to NFKB1 protein] (PMID 17887948)
- Lipopolysaccharides results in increased activity of [RELA protein binds to NFKB1 protein] (PMID 15010209, 15282405, 17887948)
- Lipopolysaccharides results in increased expression of and affects the localization of NFKB1 protein (PMID 16842873)
- Lipopolysaccharides results in increased expression of and results in increased phosphorylation of NFKB1 protein (PMID 39083929)
- lipostabil inhibits the reaction [Ethanol promotes the reaction [Lipopolysaccharides results in increased activity of [RELA protein binds to NFKB1 protein]]] (PMID 17887948)
- manganese chloride promotes the reaction [Lipopolysaccharides results in increased activity of [RELA protein binds to NFKB1 protein]] (PMID 15010209)
- Mercury inhibits the reaction [Lipopolysaccharides results in increased activity of [RELA protein binds to NFKB1 protein]] (PMID 15282405)
- puerarin inhibits the reaction [Ethanol inhibits the reaction [Lipopolysaccharides results in increased activity of [NFKB1 protein binds to NFKB1 protein]]] (PMID 17887948)
- pyrrolidine dithiocarbamic acid inhibits the reaction [Lipopolysaccharides affects the localization of NFKB1 protein] (PMID 11970852)
- pyrrolidine dithiocarbamic acid inhibits the reaction [Lipopolysaccharides results in increased activity of NFKB1 protein] (PMID 11286985)
- Apigenin inhibits the reaction [Lipopolysaccharides results in increased expression of NFKB2 protein] (PMID 25557508)
- Apigenin inhibits the reaction [Lipopolysaccharides results in increased phosphorylation of and results in decreased expression of NFKBIA protein] (PMID 25557508)
- broussochalcone A inhibits the reaction [Lipopolysaccharides results in increased degradation of NFKBIA protein] (PMID 11286985)
- Buthionine Sulfoximine inhibits the reaction [Lipopolysaccharides results in increased degradation of NFKBIA protein] (PMID 11970852, 12433058)
- Buthionine Sulfoximine inhibits the reaction [Lipopolysaccharides results in increased phosphorylation of NFKBIA protein] (PMID 11970852, 12433058)
- Carmustine inhibits the reaction [Lipopolysaccharides results in increased degradation of NFKBIA protein] (PMID 11970852, 12433058)
- Carmustine inhibits the reaction [Lipopolysaccharides results in increased phosphorylation of NFKBIA protein] (PMID 12433058)
- Curcumin inhibits the reaction [Lipopolysaccharides results in increased degradation of NFKBIA protein] (PMID 16934299)
- Curcumin inhibits the reaction [Lipopolysaccharides results in increased phosphorylation of NFKBIA protein] (PMID 35549587)
- Cysteine analog inhibits the reaction [Lipopolysaccharides results in increased degradation of NFKBIA protein] (PMID 21308383)
- Glucosamine inhibits the reaction [Lipopolysaccharides results in increased phosphorylation of NFKBIA protein] (PMID 19098112)
- Lipopolysaccharides results in increased phosphorylation of and results in decreased expression of NFKBIA protein (PMID 25557508)
- Lipopolysaccharides results in increased phosphorylation of and results in increased degradation of NFKBIA protein (PMID 18513711, 18550010)
- manganese chloride promotes the reaction [Lipopolysaccharides results in increased phosphorylation of NFKBIA protein] (PMID 15010209)
- notoginsenoside R1 inhibits the reaction [Lipopolysaccharides results in increased degradation of NFKBIA protein] (PMID 25738436)
- OGT inhibits the reaction [Lipopolysaccharides results in increased phosphorylation of NFKBIA protein] (PMID 19098112)
- pyrrolidine dithiocarbamic acid inhibits the reaction [Lipopolysaccharides results in increased phosphorylation of NFKBIA protein] (PMID 17342418)
- Reactive Oxygen Species affects the reaction [manganese chloride promotes the reaction [Lipopolysaccharides results in increased phosphorylation of NFKBIA protein]] (PMID 15010209)
- Resveratrol analog inhibits the reaction [Lipopolysaccharides results in increased phosphorylation of and results in increased degradation of NFKBIA protein] (PMID 18513711)
- RV09 compound inhibits the reaction [Lipopolysaccharides results in increased phosphorylation of and results in increased degradation of NFKBIA protein] (PMID 18550010)
- wuzi yanzong analog inhibits the reaction [Lipopolysaccharides results in increased phosphorylation of NFKBIA protein] (PMID 21893401)
- Curcumin inhibits the reaction [Lipopolysaccharides results in increased degradation of NFKBIB protein] (PMID 16934299)
- 4-phenylbutyric acid inhibits the reaction [Lipopolysaccharides results in increased expression of NLRP3 protein] (PMID 37654027)
- [Arsenic Trioxide co-treated with Lipopolysaccharides] results in increased expression of NLRP3 protein (PMID 30660605)
- [Lipopolysaccharides co-treated with Adenosine Triphosphate] results in increased expression of NLRP3 protein (PMID 35962723)
- Lipopolysaccharides inhibits the reaction [Omeprazole inhibits the reaction [Cisplatin results in increased expression of NLRP3 protein]] (PMID 32418911)
- N-(1,2,3,5,6,7-hexahydro-S-indacen-4-ylcarbamoyl)-4-(2-hydroxy-2-propanyl)-2-furansulfonamide inhibits the reaction [[Arsenic Trioxide co-treated with Lipopolysaccharides] results in increased expression of NLRP3 protein] (PMID 30660605)
- N-(1,2,3,5,6,7-hexahydro-S-indacen-4-ylcarbamoyl)-4-(2-hydroxy-2-propanyl)-2-furansulfonamide inhibits the reaction [[sodium arsenite co-treated with Lipopolysaccharides] results in increased expression of NLRP3 protein] (PMID 35963424)
- NLRP3 protein promotes the reaction [[Zearalenone co-treated with Lipopolysaccharides] results in increased expression of TNF protein] (PMID 31586597)
- Sirolimus inhibits the reaction [Lipopolysaccharides results in increased expression of NLRP3 protein] (PMID 37654027)
- [sodium arsenite co-treated with Lipopolysaccharides] promotes the reaction [SERPINH1 protein binds to NLRP3 protein] (PMID 35963424)
- [sodium arsenite co-treated with Lipopolysaccharides] results in increased expression of NLRP3 protein (PMID 35963424)
- Taurine inhibits the reaction [[Arsenic Trioxide co-treated with Lipopolysaccharides] results in increased expression of NLRP3 protein] (PMID 30660605)
- [Lipopolysaccharides co-treated with Ranitidine] results in increased expression of NOCT mRNA (PMID 16415329)
- 17-(dimethylaminoethylamino)-17-demethoxygeldanamycin inhibits the reaction [Lipopolysaccharides results in increased expression of NOS2 protein] (PMID 27224288)
- 1-(beta-naphthylmethyl)-6,7-dihydroxy-1,2,3,4-tetra-hydroisoquinoline inhibits the reaction [Lipopolysaccharides results in increased expression of NOS2 protein] (PMID 11961057)
- [2,4,5,2',4',5'-hexachlorobiphenyl co-treated with PCB 180] inhibits the reaction [Lipopolysaccharides results in increased expression of NOS2 protein] (PMID 26141388)
- [2,4,5,2',5'-pentachlorobiphenyl co-treated with 2,4,5,2',4',5'-hexachlorobiphenyl co-treated with PCB 180] inhibits the reaction [Lipopolysaccharides results in increased expression of NOS2 protein] (PMID 26141388)
- [2,4,5,2',5'-pentachlorobiphenyl co-treated with 2,4,5,2',4',5'-hexachlorobiphenyl] inhibits the reaction [Lipopolysaccharides results in increased expression of NOS2 protein] (PMID 26141388)
- [2,4,5,2',5'-pentachlorobiphenyl co-treated with PCB 180] inhibits the reaction [Lipopolysaccharides results in increased expression of NOS2 protein] (PMID 26141388)
- 3-(4-methylphenylsulfonyl)-2-propenenitrile inhibits the reaction [Triglycerides promotes the reaction [Lipopolysaccharides results in increased expression of NOS2 protein]] (PMID 18710323)
- 4-(4-fluorophenyl)-2-(4-hydroxyphenyl)-5-(4-pyridyl)imidazole inhibits the reaction [Lipopolysaccharides results in increased expression of NOS2 mRNA] (PMID 24312512)
- 5,7-dihydroxy-6-methoxy-2-phenylchromen-4-one inhibits the reaction [Lipopolysaccharides results in increased expression of NOS2 protein] (PMID 26694894)
- Acetylcysteine inhibits the reaction [diethyl maleate inhibits the reaction [Lipopolysaccharides results in increased expression of NOS2 protein]] (PMID 9918918)
- Albuterol inhibits the reaction [Lipopolysaccharides results in increased expression of NOS2 mRNA] (PMID 20519841)
- Albuterol inhibits the reaction [Lipopolysaccharides results in increased expression of NOS2 protein] (PMID 20519841)
- Aminoimidazole Carboxamide analog inhibits the reaction [Lipopolysaccharides results in increased expression of NOS2 protein] (PMID 19853624)
- andrographolide inhibits the reaction [Lipopolysaccharides results in increased activity of NOS2 protein] (PMID 38229310)
- arsenic disulfide inhibits the reaction [Lipopolysaccharides results in increased expression of NOS2 mRNA] (PMID 21438402)
- arsenic disulfide inhibits the reaction [Lipopolysaccharides results in increased expression of NOS2 protein] (PMID 21438402)
- Ascorbic Acid inhibits the reaction [Lipopolysaccharides results in increased expression of NOS2 mRNA] (PMID 15612528)
- Ascorbic Acid inhibits the reaction [Lipopolysaccharides results in increased expression of NOS2 protein] (PMID 17637181)
- baicalin inhibits the reaction [Lipopolysaccharides results in increased expression of NOS2 mRNA] (PMID 24312512)
